Eif3b: innate immunity interactions
Curated in InnateDB. Organism: Mus musculus.

EIF4G1 interacts with Eif3b (physical association). anti tag coimmunoprecipitation, fibroblast, PMID 16541103
Eed interacts with Eif3b (physical association). coimmunoprecipitation, stem cell, embryo, PMID 24457600; affinity chromatography technology, PMID 24457600
Eif3a physically interacts with Eif3b (physical interaction). coimmunoprecipitation, fibroblast, PMID 16541103
Eif3b interacts with Eif4a1 (physical association). coimmunoprecipitation, fibroblast, PMID 16541103; anti bait coimmunoprecipitation, PMID 16541103
Eif3b interacts with Eif4e (physical association). coimmunoprecipitation, fibroblast, PMID 16541103; anti bait coimmunoprecipitation, PMID 16541103
Eif3i physically interacts with Eif3b (physical interaction). coimmunoprecipitation, fibroblast, PMID 16541103
Eif4g1 interacts with Eif3b (physical association). coimmunoprecipitation, fibroblast, PMID 16541103; anti bait coimmunoprecipitation, PMID 16541103
Rps6 physically interacts with Eif3b (physical interaction). coimmunoprecipitation, fibroblast, PMID 16541103